DEQ (cpd32546) in ModelSEED biochemistry

formula C30H40N4, charge 2, mass 456.673; SMILES Cc1cc(=[NH2+])c2ccccc2n1CCCCCCCCCCn1c(C)cc(=[NH2+])c2ccccc21; InChIKey PCSWXVJAIHCTMO-UHFFFAOYSA-P

Synonyms: dequalinium

MetaCyc CPD-20894

Formed in:
- 2 H+ [outside] + DEQ [inside] <=> 2 H+ [inside] + DEQ [outside] (rxn47281)